MNXR165936: reaction in the MetaNetX namespace

Reaction: AH2 (MNXM1105763) + progesterone (MNXM730474) + O2 (MNXM735438) = A (MNXM35) + 11alpha-hydroxyprogesterone (MNXM737250) + H2O (WATER)
Not balanced or not checked.
EC numbers: 1.14.99.14 (Transferred entry: 1.14.14.197)

The same reaction in each source database:
- Rhea 18205: O2 + progesterone + AH2 = A + H2O + 11alpha-hydroxyprogesterone
- Rhea 18206: O2 + progesterone + AH2 => A + H2O + 11alpha-hydroxyprogesterone
- Rhea 18207: O2 + progesterone + AH2 <= A + H2O + 11alpha-hydroxyprogesterone
- Rhea 18208: O2 + progesterone + AH2 <=> A + H2O + 11alpha-hydroxyprogesterone
